References for The Collapsin Response Mediator Protein 2 (CRMP2) Family (TC 8.A.228)
============================================================

Cole, A.R., A. Knebel, N.A. Morrice, L.A. Robertson, A.J. Irving, C.N. Connolly, and C. Sutherland. (2004). GSK-3 phosphorylation of the Alzheimer epitope within collapsin response mediator proteins regulates axon elongation in primary neurons. J. Biol. Chem. 279: 50176-50180.
Gomez, K., H.J. Stratton, P. Duran, S. Loya, C. Tang, A. Calderon-Rivera, L. François-Moutal, M. Khanna, C.L. Madura, S. Luo, B. McKiver, E. Choi, D. Ran, L. Boinon, S. Perez-Miller, M.I. Damaj, A. Moutal, and R. Khanna. (2023). Identification and targeting of a unique Na1.7 domain driving chronic pain. Proc. Natl. Acad. Sci. USA 120: e2217800120.
Inagaki, N., K. Chihara, N. Arimura, C. Ménager, Y. Kawano, N. Matsuo, T. Nishimura, M. Amano, and K. Kaibuchi. (2001). CRMP-2 induces axons in cultured hippocampal neurons. Nat Neurosci 4: 781-782.